MNXR187184: reaction in the MetaNetX namespace

Reaction: 2 D-glucose + Protopanaxadiol-type-3OH-ginsenosides = 3GlcGlc-Protopanaxadiol-ginsenosides + 2 H2O
Not balanced or not checked.
Compounds:
- D-glucose (MNXM1364061; chebi:4167), C6H12O6, charge 0, SMILES OC[C@H]1OC(O)[C@H](O)[C@@H](O)[C@@H]1O
- Protopanaxadiol-type-3OH-ginsenosides (MNXM744261; seedM:cpd36576), C30H51O3*, charge 0, SMILES [*]OC(C)(CCC=C(C)C)[C@H]1CC[C@]2(C)[C@@H]1[C@H](O)C[C@@H]1[C@@]3(C)CC[C@H](O)C(C)(C)[C@@H]3CC[C@]12C
- 3GlcGlc-Protopanaxadiol-ginsenosides (MNXM744349; seedM:cpd37074), C42H71O13*, charge 0, SMILES [*]OC(C)(CCC=C(C)C)[C@H]1CC[C@]2(C)[C@@H]1[C@H](O)C[C@@H]1[C@@]3(C)CC[C@H](O[C@@H]4O[C@H](CO)[C@@H](O)[C@H](O)[C@H]4O[C@@H]4O[C@H](CO)[C@@H](O)[C@H](O)[C@H]4O)C(C)(C)[C@@H]3CC[C@]12C
- H2O (WATER; mnx:WATER), H2O, charge 0, SMILES [H]O[H]

The same reaction in each source database:
- ModelSEED rxn46967: 2 H2O + 3GlcGlc-Protopanaxadiol-ginsenosides = 2 D-Glucose + Protopanaxadiol-type-3OH-ginsenosides
